Pathway figure: The signaling pathway MyD88 ⇒ p38 ⇒ EGR-1/AP-1 is essential for GBS-induced transcriptional activation of TNF
Paper: Role of p38 and Early Growth Response Factor 1 in the Macrophage Response to Group B Streptococcus  . Sybille Kenzel, et al. Infect Immun. 2009 Jun;77(6):2474-2481. PMC2687355, F7
Text mining of the figure suggests these Homo sapiens genes: MAL, ELK1, EGR1

Caption: The signaling pathway MyD88 ⇒ p38 ⇒ EGR-1/AP-1 is essential for GBS-induced transcriptional activation of TNF. In response to GBS, MyD88 serves as a master signaling molecule, which essentially mediates p38 phosphorylation. In turn, p38 activates Egr-1 and AP-1, critical transcription factors for TNF. Similarly, Elk-1 is activated by p38; however, it is not required for TNF formation.
